Pathway figure: Inhibition of the Wnt Signalling Pathway: An Avenue to Control Breast Cancer Aggressiveness
Paper: Inhibition of the Wnt Signalling Pathway: An Avenue to Control Breast Cancer Aggressiveness. Lorenzo Castagnoli, et al. Int J Mol Sci. 2020 Dec;21(23):9069. PMC7730964
Possible Homo sapiens genes, matched automatically to the figure's text: WNT1, WNT5A, WNT6, WNT7A, WNT8A, WNT8B, WNT10B, WNT2B, WNT16, WNT2, WNT3, WNT7B, WNT11, WNT9A, WNT9B, WNT4, WNT10A, WNT5B, WNT3A, CDH3, CDH4, CDH9, CDH12, CDH13, CDH15, CDH18, CDH20, CDH19, CDH22, CDH1, CDH2, CDH5, CDH6, CDH7, CDH8, CDH10, CDH11, CDH16, CDH17, CDH24, FZD5, FZD7, FZD9, FZD2, FZD3, FZD1, FZD4, FZD6, FZD8, FZD10, LRP6, LRP5, DVL3, DVL1, DVL2, AXIN1, AXIN2, CTNNB1, APC, GSK3B, CSNK1A1, KRT10, TLE1, TLE3, TLE4, TLE2, TLE6, TLE7, HDAC2, HDAC3, HDAC9, HDAC4, HDAC6, SIRT2, SIRT4, HDAC8, HDAC11, HDAC1, HDAC5, SIRT5, SIRT3, SIRT1, SIRT7, SIRT6, HDAC7, HDAC10, PYGO2, EP300, OPN1LW, BCL9, SMARCA4

Caption: Overview of canonical and non-canonical Wnt signalling. (A) In the canonical inactive wingless/integrated (Wnt) pathway, the absence of WNT ligands triggers the phosphorylation of β-catenin via the destruction complex consisting of Axin, adenomatous polyposis coli (APC), and the two kinases glycogen synthase kinase 3β (GSK3β) and casein kinase 1α (CK1α). In this biological scenario, β-catenin is phosphorylated by GSK3β and CK1α, ubiquitinated by β-transducin (β-TrCP), and targeted for proteasomal degradation, which impairs its nuclear translocation. In the absence of nuclear β-catenin, a repressive complex, consisting of T-cell factor/lymphoid enhancer factor (TCF/LEF) and transducin-like enhancer of split (TLE)/Groucho, recruits histone deacetylase (HDAC) to halt Wnt target gene transcription. (B) The canonical active Wnt pathway is activated upon binding of WNT ligands to 15 Frizzled (FZD) receptors and LRP5/6 co-receptors. In this state, the destruction complex is recruited to the WNT/receptor complex and inactivated via the dissociation of all its components. This allows the stabilization and accumulation of cytoplasmic β-catenin, which then translocates into the nucleus where it forms an active complex with T-cell factor/lymphoid enhancer factor (TCF/LEF) proteins by displacing TLE/Groucho complexes. Histone modifying co-activators, such as CREB-binding protein (CBP)/p300, Brahma Related Gene 1 (BRG1), B-cell CLL/lymphoma 9 (BCL9) and Pypgpus family PHD finger2 (Pygo2), are recruited, thus allowing the transcription of the Wnt target genes. (C) In non-canonical Wnt/planar cell polarity (PCP) signalling, WNT ligands bind to the Receptor Tyrosine Kinase Like Orphan Receptor (ROR)/FZD complex, thus recruiting and activating Dishevelled (DVL). This triggers activation of the small GTPases Ras homolog family member A (RhoA) and Ras-related C3 botulinum toxin substrate 1 (RAC1), which in turn activate Rho Associated Coiled-Coil Containing Protein Kinase (ROCK) and c-Jun N-terminal Kinase (JNK), leading to rearrangements of the cytoskeleton and transcriptional program via activating transcription factor 2 (ATF2). (D) Wnt/Ca2+signalling is initiated by G-protein triggered phospholipase C (PLC), which converts phosphatidylinositol 4,5-bisphosphate (PIP2) into diacylglycerol (DAG) and inositol trisphosphate (IP3). This leads to intracellular calcium fluxes and, in turn, activation of calmodulin kinase 2 (CaMK2) and calcineurin (CaN) proteins to induce downstream calcium-dependent cytoskeletal modifications and transcriptional activity via the activating factor nuclear factor of activated T-cell (NFAT).
